PRKG1 (protein kinase cGMP-dependent 1)
Homo sapiens, PhosphoSitePlus regulatory sites

Protein type: EC 2.7.11.12; KINASE; Kinase, protein; Protein kinase, AGC; Protein kinase, Ser/Thr (non-receptor)
UniProt: Q13976

Modified sites with a known effect (4):
- T59 phosphorylation: THIGPRTtRAQGISA | function: enzymatic activity, induced | PMID 12609995
- S65 phosphorylation: TTRAQGIsAEPQTYR | function: ubiquitination; enzymatic activity, induced | PMID 12080049; 19168131
- S81 phosphorylation: RTKRQAIsAEPTAFD | function: enzymatic activity, induced | PMID 12080049
- T517 phosphorylation: GFGKKTWtFCGTPEY | domain Pkinase | function: phosphorylation; enzymatic activity, induced | process: transcription, altered | note: promotes phosphorylation of p38 and ATF2-dependent transcription | PMID 10644746
